Compound: Penicillin
KEGG compound C00395
Also called: Penam

Properties:
  Formula: C9H11N2O4SR
  Sequence: 0 Aad  1 Cys  2 Val
  Type: NRP
  Organism: [1] Penicillium chrysogenum [2] Emericella nidulans (Aspergillus nidulans )
  Gene: [1] 0-2 pcbAB [UP:P19787] [2] 0-2 pcbAB [UP:P27742]

Reactions:
  Penicillin + H2O <=> Carboxylate + 6-Aminopenicillanate (R02170, EC 3.5.1.11)
  Isopenicillin N + Acyl-CoA + H2O <=> Penicillin + CoA + L-2-Aminoadipate (R06361, EC 2.3.1.164)
  Penicillin + H2O <=> Penicilloic acid (R06363, EC 3.5.2.6)

Pathways:
  Penicillin and cephalosporin biosynthesis (map00311)
  Metabolic pathways (map01100)
  Biosynthesis of secondary metabolites (map01110)

Modules:
  Penicillin biosynthesis, aminoadipate + cycteine + valine => penicillin (M00672)

Classification:
  Secondary metabolites in pathway maps [br08011.html] > Biosynthetic pathways and modules of secondary metabolites

Comment:
  Generic compound in reaction hierarchy

Cross-references:
  PubChem: 3685
  ChEBI: 17334
